Comprehensive Analysis of Prognostic and Genetic Signatures for General Transcription Factor III (GTF3) in Clinical Colorectal Cancer Patients Using Bioinformatics Approaches
Comprehensive Analysis of Prognostic and Genetic Signatures for General Transcription Factor III (GTF3) in Clinical Colorectal Cancer Patients Using Bioinformatics Approaches. Gangga Anuraga, et al. Curr Issues Mol Biol. 2021 Jun;43(1):2-20. PMC8935981, F8

GTF3B differentially expressed genes pathway developed by MetaCore. Experimental data from TCGA were linked to and visualized on pathway maps as thermometer-like figures. To study the gene networks and signaling pathways that could be affected by the chosen genes, we exported genes expressed with GTF3B and then uploaded them to the MetaCore platform for a path analysis. The MetaCore pathway analysis indicated that the “chemotaxis lysophosphatidic acid signaling via GPCRs”-related pathway was correlated with colorectal cancer development.

Text mining of the figure suggests these Homo sapiens genes: CTNNB1, TH, CAT, EGI, AN
